Automatic matches of the figure's words to Homo sapiens gene names (unchecked): TLR2, RAC1, TIRAP, FADD, LBP, CD14, IRAK4, CD4, CTSK, CPO, TLR9, TOE1

Caption: The Toll-like receptor signaling pathway includes the highest number of the proteins identified, related to immune system pathways and appearing in both SARS-CoV-2 and HIV-1 infections.
Paper: Data and Text Mining Help Identify Key Proteins Involved in the Molecular Mechanisms Shared by SARS-CoV-2 and HIV-1. Olga Tarasova, et al. Molecules. 2020 Jun;25(12):2944. PMC7357070, F3
Pathway figure: Toll-like receptor signaling pathway includes the highest number of the proteins identified, related to immune system pathways and appearing in both SARS-CoV-2 and HIV-1 infections
